Pathway figure: Screen print of pyrimidine metabolism compared between Plasmodium falciparum and Cryptosporidium parvum from the metaTIGER site
Paper: metaTIGER: a metabolic evolution resource. John W. Whitaker, et al. Nucleic Acids Res. 2009 Jan;37(Database issue):D531-D538. PMC2686446, Figure 1

Caption: Screen print of pyrimidine metabolism compared between Plasmodium falciparum and Cryptosporidium parvum from the metaTIGER site. The colouring scheme is described at the top of the image as found on the webpage. Only enzymes with profile match E-values <10–10 are included. The six-enzyme de novo pyrimidine biosynthesis pathway is shown in the top left image and contains the enzymes 6.3.5.5, 2.1.3.2, 3.5.2.3, 1.3.3.1, 2.4.2.10 and 4.1.1.23. Five of the enzyme in the de novo pyrimidine biosynthesis pathway are coloured yellow indicating that they are only found in P. falciparum, the sixth enzyme (6.3.5.5) is not coloured yellow as its E-value was 1.9 × 10–6 which is greater than the E-value cut-off used. Of the four pyrimidine salvage enzymes three (2.7.1.21, 2.7.1.48 and 2.4.2.9) are shown in orange as they are only found in C. parvum and the fourth (1.5.1.3) in is not included in this KEGG pathway image. In the image the enzyme 2.4.2.3 forms part of a pyrimidine salvage pathway and is highlighted as being present in P. falciparum; however, this enzyme is known to only function in pyrimidine degradation in P. falciparum (,). (NB: enzymes labelled ‘not detectable’ are those for which PRIAM/SHARKhunt does not have a sequence profile).
